# Betaine-CoA
KEGG compound C22906
Also called: Glycinebetainyl-CoA; Betainyl-CoA; N,N,N-Trimethylglycyl-CoA

[Reactions]
* Betaine-CoA + H2O <=> Betaine + CoA (R13307, EC 3.1.2.33)
* 3-Dehydrocarnitine + Acetyl-CoA <=> Acetoacetate + Betaine-CoA (R13359, EC 2.3.1.317)
